caprin2 (ZFIN:ZDB-GENE-040812-2)
Organism: Danio rerio
Type: Gene Ontology causal activity model

Annotated activities:
- caprin2 acts causally upstream of or within dorsal/ventral pattern formation [mutant phenotype: PMID 18762581]
- caprin2 acts causally upstream of or within positive regulation of Wnt signaling pathway [mutant phenotype: PMID 18762581]